RHEA:64280: (S)-1-phenylethylamine + pyruvate = acetophenone + L-alanine

Participants:
- (S)-1-phenylethylamine [(1S)-1-phenylethanaminium]: CHEBI:141108; formula C8H12N, charge 1; SMILES C[C@H]([NH3+])c1ccccc1
- pyruvate: CHEBI:15361; formula C3H3O3, charge -1; SMILES CC(=O)C(=O)[O-]
- acetophenone: CHEBI:27632; formula C8H8O, charge 0; SMILES CC(=O)c1ccccc1
- L-alanine [L-alanine zwitterion]: CHEBI:57972; formula C3H7NO2, charge 0; SMILES C[C@H]([NH3+])C(=O)[O-]
Reaction SMILES (left to right): C[C@H]([NH3+])C1=CC=CC=C1.CC(=O)C(=O)[O-]>>CC(=O)C1=CC=CC=C1.C[C@H]([NH3+])C(=O)[O-]
Status: approved, chemically balanced.

Enzymes curated in Swiss-Prot (1 proteins, 1 organisms):
- Caulobacter vibrioides (strain ATCC 19089 / CIP 103742 / CB 15) (Caulobacter crescentus): aptA, Omega-aminotransferase (Q9A3Q9; experimental; PMID:18239415)

Literature: PMID:18239415, PMID:24712445
